Automatic matches of the figure's words to Homo sapiens gene names (unchecked): RIPK1, SUMO1, DAXX, FADD, BID, MAP2K4, XIAP, NUMA1, BMF, BAX, CAD

Caption: Representative image of an apoptosis pathway that was significantly enriched for in prostate cells treated with SFN for 24 hours. Significant and SFN-induced changes in gene expression are indicated by thermometers to the right of the gene name. Numbers in the thermometers indicate the cell line (1=PREC, 2=LNCaP, and 3=PC-3) in which SFN induced a significant change in expression. Colors of thermometers indicate a decrease (blue) and increase (red) in gene expression, and the scale of the thermometer indicates the log2 fold change.
Paper: Transcriptome analysis reveals a dynamic and differential transcriptional response to sulforaphane in normal and prostate cancer cells and suggests a role for Sp1 in chemoprevention. Laura M. Beaver, et al. Mol Nutr Food Res. ;58(10):2001-2013. PMC4184971, Figure 4
Pathway figure: Transcriptome analysis reveals a dynamic and differential transcriptional response to sulforaphane in normal and prostate cancer cells and suggests a role for Sp1 in chemoprevention
